# Gadopentetic acid Metabolism (SMP0126898, PW128513)

Organism: Homo sapiens
Category: Metabolite Pathway / Metabolic

## Proteins
Solute carrier organic anion transporter family member 1B1 (SLCO1B1, Q9Y6L6)

## Compounds and other labels in the diagram
Gadolinium; Gadopentetate dimeglumine; Liver

## Description
Gadopentetic acid is a gadolinium compound used as a contrast agent in MRIs. It is a complex of gadolinium with a chelating agent, diethylenetriamine penta-acetic acid (DTPA), that is given to enhance the image in cranial and spinal MRIs. It is used with magnetic resonance imaging (MRI) in adults, and pediatric patients (2 years of age and older) to visualize lesions with abnormal vascularity in the brain (intracranial lesions), spine and associated tissues as well as lesions with abnormal vascularity in the head and neck. Also used to facilitate the visualization of lesions with abnormal vascularity in the body (excluding the heart). No detectable biotransformation or decomposition have been reported.

## References
PMID 29126136, PMID 10358072, PMID 10601278, PMID 10644574